Organism: Homo sapiens

Regulation collected from pathway and interaction resources:
1. AR (Androgen receptor) regulates transcription of [this gene product] [HTRIdb; PMID 20610535]

Intercellular roles and location: intracellular, ion channel, peripheral, receptor, transmembrane, transporter

Target: CLCN4
Identifier: P51793
Protein name: H(+)/Cl(-) exchange transporter 4